# The Putative 4 - 5 TMS DoxD (DoxD) superfamily (TC 9.B.365)

Transporter Classification Database family. Class 9: Incompletely Characterized Transport Systems; subclass 9.B: Putative transport proteins.

The Putative 4 - 5 TMS DoxD (DoxD) superfamily

This family consists of small, 4 or 5 TMS proteins that are very diverse in sequence and belong to several distinct Pfam families. At least some of these proteins are constituents of various dehydrogenases and oxidases.